Organism: Thiobacillus denitrificans
Source: RegPrecise 3
Regulator type: Transcription factor
Regulation mode: activator
Size: 3 genes in 1 operons
Method: comparative genomics reconstruction; positions are relative to the first gene's start codon

Regulated operons:
- merT-merP-merA. Site: ACTCCGTACATAACTACGGAAA at -52 (score 6.2). Genes: merT (Tbd_1339): Mercury uptake inner membane protein; merP (Tbd_1340): Periplasmic mercury (+2) binding protein; merA (Tbd_1341): Mercuric ion reductase (EC 1.16.1.1).

Regulon: MerR regulon
Biological process: Mercury resistance
Effector: Mercury ion, (Hg2+)
Regulator family: MerR
Regulator locus tag: Tbd_1338
Regulog: MerR - Various betaproteobacteria
